CHOP-AP-1_I (CHOP (DDIT3) -AP-1_I activatior protein 1 complex)
Signalling relations curated in SPIKE. Organism: Homo sapiens.

- Complex with members: DDIT3, AP-1_I